# The T7 Holin (T7 Holin) Family (TC 1.E.6)

Transporter Classification Database family. Class 1: Channels/Pores; subclass 1.E: Holins. Superfamily: Holin Holin II Superfamily. 20 transport systems.

1.E.6.1.1  17.5 lysis protein, gb17.5 (67 aas); the phage T7 holin (Nguyen and Kang 2014). This holin is 94% identical to the holin from E. coli phage CICC 80001 (Xu et al. 2015).
  Example: gb17.5 of E. coli phage T7 [Proteobacterial phage T7]
  Protein: 17.5 (P03802) - Holin - Escherichia phage T7 (Bacteriophage T7) - 1 TMS - Membrane / Multi-pass membrane protein
  PMIDs: 6864790
  Pfam: PF10746

1.E.6.1.2  Putative lysis protein
  Example: Putative lysis protein of Vibrio phage ICP3 [Vibriophage]
  Protein: F1D044 - Putative lysis protein - Vibrio phage ICP3 - 2 TMS

1.E.6.1.3  Type II holin
  Example: Type II holin of Pseudomonas phage gh-1 [Proteobacterial phage]
  Protein: Q859D9 - Putative lysis protein - Pseudomonas phage gh-1 - 1 TMS

1.E.6.1.4  
  Substrates: protein polypeptide chain
  Protein: WP_427199314.1

1.E.6.1.5  
  Substrates: protein polypeptide chain
  Protein: WP_336226800.1

1.E.6.2.1  Putative holin
  Example: Putative holin of Caulobacter phage Cd1 [Proteobacterial viruses]
  Protein: F1ADS4 - Putative holin - Caulobacter phage Cd1 - 1 TMS

1.E.6.2.2  Putative holin-like phage protein
  Example: Putative holin-like phage protein of Candidatus Glomeribacter gigasporarum [Proteobacteria]
  Protein: G2J7F4 - Putative Holin-like phage protein - Candidatus Glomeribacter gigasporarum BEG34 - 1 TMS

1.E.6.2.3  Hypothetical protein
  Example: Hypothetical protein of Comamonas testosteroni [Proteobacteria]
  Protein: D8CZZ3 - Putative uncharacterized protein - Comamonas testosteroni S44 - 1 TMS

1.E.6.2.4  Putative class II holin
  Example: Class II holin of Enterbacterial phage LKA1 [Proteobacterial phage]
  Protein: Q0E5W2 - Putative Class II holin - Pseudomonas phage LKA1 - 1 TMS

1.E.6.2.5  Holin of 77 aas and 1 central TMS from E. coli phage ECBP5, Orf46. This protein is nearly identical to the pin-holin characterized for E. coli phage KBNP1315 (Lee et al. 2015). It infects a pathogenic avian E. coli strain (Lee et al. 2015).
  Example: Holin of phage ICBP5 or KBNP1315.
  Protein: YP_009146417 - YP_009146417.1 hypothetical protein ECBP5_0046 - Escherichia phage ECBP5 - 1 TMS

1.E.6.2.6  Putative holin of 60 aas and 1 TMS
  Example: Holin of Pectobacterium phage PP1
  Protein: I7EWD2 - Putative holin - Pectobacterium phage PP1 - 1 TMS

1.E.6.2.7  Putative holin of 64 aas and 1 TMS
  Example: Holin of Lysobacter dokdonensis
  Protein: KGQ19908 - KGQ19908.1 hypothetical protein LF41_2415 - Lysobacter dokdonensis DS-58 - 1 TMS

1.E.6.2.8  Putative holin of 107 aas and 2 TMSs.
  Example: Holin of Stenotrophomonas maltophilia
  Protein: KOQ79687 - KOQ79687.1 hypothetical protein ABW45_00960 - Stenotrophomonas maltophilia - 2 TMS

1.E.6.2.9  Holin of 62 aas
  Example: Holin of Ralstonia phage RsoP1IDN
  Protein: YP_009798665.1 - holin - Ralstonia phage RsoP1IDN - 1 TMS

1.E.6.3.1  Phage pinholin (Summer et al. 2010).
  Example: Pinholin of Xyella phage Xfas53 [Proteobacterial phage]
  Protein: C8CLH8 - Holin - Xylella phage Xfas53 - 1 TMS

1.E.6.3.2  putative pinholin
  Example: Pinholin of Stenophomonas maltophilia [Proteobacteria]
  Protein: G0K054 - Putative uncharacterized protein - Stenotrophomonas maltophilia JV3 - 2 TMS

1.E.6.3.3  Putatuve pinholin
  Example: Pinholin of Delftia acidovorans [Proteobacteria]
  Protein: A9C1R0 - Uncharacterized protein - Delftia acidovorans (strain DSM 14801 / SPH-1) - 1 TMS

1.E.6.3.4  Putative pinholin
  Example: Pinholin of Comamonas testosteroni [Proteobacteria]
  Protein: H1RRJ5 - Putative uncharacterized protein - Comamonas testosteroni ATCC 11996 - 1 TMS

1.E.6.3.5  Putative pinholin
  Example: Pinholin of Laribacter honkongensis [Proteobacteria]
  Protein: C1D8E7 - Putative uncharacterized protein - Laribacter hongkongensis (strain HLHK9) - 1 TMS

1.E.6.3.6  Holin of 61 aas and 1 C-terminal TMS.
  Example: Holin of Vibrio phage vB_ValA_R15Z.
  Substrates: protein
  Protein: WLJ89320.1 - holin - Vibrio phage vB_ValA_R15Z - 1 TMS